Reaction: a proteinogenic amino acid (MNXM1075) + L-ornithine (MNXM741175) = Xaa-ornithine (MNXM89126) + H2O (WATER)
Not balanced or not checked.

The same reaction in each source database:
- MetaCyc: a dipeptide with a C-terminal L-ornithine + H2O => a proteinogenic amino acid + L-ornithine
- ModelSEED: H2O + Dipeptides-With-C-Terminal-Ornithine = Ornithine + Amino-Acids-20

Names: Xaa-Arg dipeptidase
EC numbers: 3.4.13.4 (Xaa-Arg dipeptidase)
Source identifiers: MetaCyc RXN-19943, ModelSEED rxn42487
MetaNetX MNXR184638
